Organism: Coccidioides immitis (strain RS) (Valley fever fungus)

Member: tRNA (guanine-N(7)-)-methyltransferase non-catalytic subunit TRM82, gene TRM82, UniProt Q1DXS8
  Location: Nucleus
  Function: Required for the formation of N(7)-methylguanine at position 46 (m7G46) in tRNA. In the complex, it is required to stabilize and induce conformational changes of the catalytic subunit.
  Evidence for the pathway: by sequence model

Pathway: N(7)-methylguanine-tRNA biosynthesis (trna modification) in Coccidioides immitis (strain RS) (Valley fever fungus).
